Cholesterol ester
KEGG compound C02530

Properties:
  Formula: C28H45O2R

Reactions:
  Acyl-CoA + Cholesterol <=> CoA + Cholesterol ester (R01461, EC 2.3.1.26)
  Cholesterol ester + H2O <=> Cholesterol + Fatty acid (R01462, EC 3.1.1.13)
  1,2-Diacyl-sn-glycerol + Cholesterol <=> 1-Acylglycerol + Cholesterol ester (R02692, EC 2.3.1.73)

Pathways:
  Steroid biosynthesis (map00100)
  Efferocytosis (map04148)
  Ovarian steroidogenesis (map04913)
  Fat digestion and absorption (map04975)
  Bile secretion (map04976)
  Vitamin digestion and absorption (map04977)
  Cholesterol metabolism (map04979)
  Lipid and atherosclerosis (map05417)

Networks:
  Efferocytosis (nt06535)

Classification:
  Lipids > ST  Sterol lipids > ST01 Sterols > ST0102 Steryl esters

Cross-references:
  PubChem: 5537
